U4 ATAC:U5:U6 ATAC Complex (U4 ATAC:U5:U6 ATAC Complex [nucleoplasm])
Signalling relations curated in SPIKE. Organism: Homo sapiens.
Generated from Reactome U4_ATAC_U5_U6_ATAC_Complex__nucleoplasm_1

- Complex with members: snRNP Sm core complex, U5 snRNP